Organism: Pseudoalteromonas atlantica (strain T6c / ATCC BAA-1087)

Sub-pathway: dUMP from dCTP (dUTP route)
Step 1 of 2: dCTP deaminase, gene dcd (Patl_1899), UniProt Q15UL9, EC 3.5.4.13
  dCTP + H2O + H(+) = dUTP + NH4(+) [RHEA:22680]
  Function: Catalyzes the deamination of dCTP to dUTP.
  Evidence for the pathway: by sequence model

Pathway: dUMP biosynthesis (pyrimidine metabolism) in Pseudoalteromonas atlantica (strain T6c / ATCC BAA-1087).
